Peptidoglycan recycling in Prochlorococcus marinus (strain MIT 9313)

Class: Cell wall biogenesis

Member: Anhydro-N-acetylmuramic acid kinase, gene anmK (PMT_1630), UniProt Q7V5D4, EC 2.7.1.170
  1,6-anhydro-N-acetyl-beta-muramate + ATP + H2O = N-acetyl-D-muramate 6-phosphate + ADP + H(+) [RHEA:24952]
  Function: Catalyzes the specific phosphorylation of 1,6-anhydro-N-acetylmuramic acid (anhMurNAc) with the simultaneous cleavage of the 1,6-anhydro ring, generating MurNAc-6-P. Is required for the utilization of anhMurNAc either imported from the medium or derived from its own cell wall murein, and thus plays a role in cell wall recycling.
  Evidence for the pathway: by sequence model
